LPS lipid A biosynthesis in Shewanella halifaxensis (strain HAW-EB4)

Class: Bacterial outer membrane biogenesis

Member: Bifunctional protein GlmU, gene glmU (Shal_4288), UniProt B0TQE8, EC 2.7.7.23, 2.3.1.157
  alpha-D-glucosamine 1-phosphate + acetyl-CoA = N-acetyl-alpha-D-glucosamine 1-phosphate + CoA + H(+) [RHEA:13725]
  N-acetyl-alpha-D-glucosamine 1-phosphate + UTP + H(+) = UDP-N-acetyl-alpha-D-glucosamine + diphosphate [RHEA:13509]
  Cofactors: Mg(2+)
  Location: Cytoplasm
  Function: Catalyzes the last two sequential reactions in the de novo biosynthetic pathway for UDP-N-acetylglucosamine (UDP-GlcNAc). The C-terminal domain catalyzes the transfer of acetyl group from acetyl coenzyme A to glucosamine-1-phosphate (GlcN-1-P) to produce N-acetylglucosamine-1-phosphate (GlcNAc-1-P), which is converted into UDP-GlcNAc by the transfer of uridine 5-monophosphate (from uridine 5-triphosphate), a reaction catalyzed by the N-terminal domain.
  Evidence for the pathway: by sequence model
Member: Lipid-A-disaccharide synthase, gene lpxB (Shal_2968), UniProt B0TP70, EC 2.4.1.182
  a lipid X + a UDP-2-N,3-O-bis[(3R)-3-hydroxyacyl]-alpha-D-glucosamine = a lipid A disaccharide + UDP + H(+) [RHEA:67828]
  Function: Condensation of UDP-2,3-diacylglucosamine and 2,3-diacylglucosamine-1-phosphate to form lipid A disaccharide, a precursor of lipid A, a phosphorylated glycolipid that anchors the lipopolysaccharide to the outer membrane of the cell.
  Evidence for the pathway: by sequence model
